MNXR178633: TORS850-RXN.c

Reaction: PHOSPHO-TORASP = PHOSPHO-TORS850
Not balanced or not checked.
Compounds:
- PHOSPHO-TORASP (MNXM680547; seedM:cpd29521)
- PHOSPHO-TORS850 (MNXM680550; seedM:cpd29524)

The same reaction in each source database:
- ModelSEED rxn29014 (TORS850-RXN.c): PHOSPHO-TORASP = PHOSPHO-TORS850
